BMP4: pathway-derived functional interactions
Reactome functional interaction network. Organism: Homo sapiens.

- BMP4 acts on [activation] ATF2, GATA-4, NKX2-5, SMAD5, SMAD9, TAB1, TAB2.
- BMP4 acts on and is acted on by [activation, catalysis, same complex, shared input] FAM20C.
- BMP4 acts on and is inhibited (-) by [activation, inhibition, same reaction] POU5F1.
- BMP4 acts on and is inhibited (-) by [activation, inhibition] MAP3K7, SMAD6.
- BMP4 is acted on by [activation] FAM20A.
- BMP4 is acted on by [expression control] CTBP2, ETS1, MAX.
- BMP4 is functionally linked, without direction, to [predicted, same complex, shared input] TGFBR2.
- BMP4 is functionally linked, without direction, to [same complex, shared input] AHSG, BMPR1A, BMPR1B, BMPR2, CER1, CHRD, CHRDL1, FST, GREM1, HJV, NOG, PPP1CA, PPP1R15A, RGMA, RGMB, SMAD7, SMURF1, SOSTDC1, XIAP, ZFYVE16.
- BMP4 is functionally linked, without direction, to [same reaction] CTNNB1, EOMES, FGF2, FGF4, FOXF1, GBX2, LEF1, LHX1, MYB, NANOG, OSR1, SOX17, SOX2, TBPL2, TCF7, TFAP2A, TFAP2C, WNT3A.
- BMP4 is functionally linked, without direction, to [shared input] BAMBI, SMAD1.